Organism: Pestalotiopsis fici
Core enzymes: PT (DMATS)

Genes, in cluster order
- iacB (APC93981.1; 262 aa, +): hypothetical protein IacB
- iacC (APC57595.1; 272 aa, -): short-chain dehydrogenase/reductase IacC
- iacD (APC57596.1; 138 aa, -): EthD domain-containing protein IacD
- iacE (APC57597.1; 439 aa, +): DMATS-type prenyltransferase IacE
- iacF (APC57598.1; 204 aa, +): cupin domain-containing protein IacF
- iacG (APC57599.1; 248 aa, -): short-chain dehydrogenase/reductase IacG
- iacH (APC93982.1; 512 aa, -): FAD-linked oxidoreductase IacH
- iacI (APC57600.1; 384 aa, -): transcription factor IacI
- iacJ (APC57601.1; 324 aa, +): short-chain dehydrogenase/reductase IacJ
- iacK (APC57602.1; 670 aa, +): transcription factor IacK

References: PMID 29384350, doi:10.1021/acschembio.7b01059

The cluster makes iso-A82775C (FunBGCs FBGC00108).